# Coumermycin sodium (USAN)
KEGG drug D03599

[Properties]
Formula: C55H59N5O20. Na
Exact mass: 1132.3651
Mol weight: 1133.07

[Efficacy]
Antibacterial

[Targets]
DNA gyrase

[Classification]
Antimicrobials > Antibacterials > Nucleic acid synthesis inhibitor > Other quinolone

[Comment]
Coumermycin : sodium salt = 5:7
Formula: C55H57.6N5O20. Na1.4
Chemical structure group: DG01443

[Cross-references]
CAS: 4575-42-2
PubChem: 17397709
LigandBox: D03599
